aminophosphonate metabolism in Salmonella enterica subsp. enterica serovar Typhimurium str. LT2
Subsystem of STM_v1_0, a genome-scale metabolic model of Salmonella enterica subsp. enterica serovar Typhimurium str. LT2. It holds 2 reactions and 2 genes.

1. 2 aminoethylphosphonate pyruvate transaminase, EC 2.6.1.37
   2-Aminoethylphosphonate + Pyruvate -> Phosphonoacetaldehyde + L-Alanine  (cytosol)
   Genes: phnW [STM0431]

2. Phosphonoacetaldehyde hydrolase, EC 3.11.1.1
   Phosphonoacetaldehyde + H2O -> Acetaldehyde + Phosphate  (cytosol)
   Genes: phnX [STM0432]

Genes: phnW, phnX